Pathway figure: RAS pathway shapes interactions between cancer cells and the immune microenvironment
Paper: RAS: Striking at the Core of the Oncogenic Circuitry. Ryan C. Gimple, et al. Front Oncol. 2019;9:965. PMC6798062, F5
Text mining of the figure suggests these Homo sapiens genes: CXCL8, IL6, IL37, IL23A, CD274, VEGFA, IL17A, HIF1A, EPAS1, HIF3A, ARNT, ARNT2, BMAL1, KRAS, HRAS, NRAS, TCL1A

Caption: The RAS pathway shapes interactions between cancer cells and the immune microenvironment. This diagram depicts mechanisms by which RAS signaling promotes cancer through (1) supporting cancer cell immune evasion and (2) driving immune-mediated stimulation of cancer cell growth.
